Diethylstilbestrol
Leptuca pugilator, Comparative Toxicogenomics Database, MeSH D004054

Diethylstilbestrol results in decreased activity of protein:
- CTBS (PMID 10051369)
